L-valine biosynthesis in Methanococcus maripaludis (strain DSM 14266 / JCM 13030 / NBRC 101832 / S2 / LL)

Class: Amino-acid biosynthesis

Sub-pathway: L-valine from pyruvate
Step 2 of 4: Ketol-acid reductoisomerase (NADP(+)), gene ilvC (MMP0654), UniProt Q6LZH4, EC 1.1.1.86
  (2R)-2,3-dihydroxy-3-methylbutanoate + NADP(+) = (2S)-2-acetolactate + NADPH + H(+) [RHEA:22068]
  (2R,3R)-2,3-dihydroxy-3-methylpentanoate + NADP(+) = (S)-2-ethyl-2-hydroxy-3-oxobutanoate + NADPH + H(+) [RHEA:13493]
  Cofactors: Mg(2+)
  Evidence for the pathway: by sequence model
Step 3 of 4: Dihydroxy-acid dehydratase, gene ilvD (MMP0318), UniProt Q6M0F3, EC 4.2.1.9
  (2R)-2,3-dihydroxy-3-methylbutanoate => 3-methyl-2-oxobutanoate + H2O [RHEA:24809]
  (2R,3R)-2,3-dihydroxy-3-methylpentanoate => (S)-3-methyl-2-oxopentanoate + H2O [RHEA:27694]
  Cofactors: [2Fe-2S] cluster, Mg(2+)
  Evidence for the pathway: by sequence model
